Reaction: R-3-Hydroxyoctanoyl-acyl-carrier protein + NADP(+) = 3-oxooctanoyl-acp + NADPH
Not balanced or not checked.

The same reaction in each source database:
- BiGG: H+ + Nicotinamide adenine dinucleotide phosphate - reduced + 3-oxooctanoyl-acp = Nicotinamide adenine dinucleotide phosphate + R-3-Hydroxyoctanoyl-acyl-carrier protein
- BiGG: Nicotinamide adenine dinucleotide phosphate + R-3-Hydroxyoctanoyl-acyl-carrier protein = H+ + Nicotinamide adenine dinucleotide phosphate - reduced + 3-oxooctanoyl-acp

Names: 3-oxoacyl-[acyl-carrier-protein] reductase (n-C8:0); (3R)-3-Hydroxyoctanoyl-[acyl-carrier-protein]:NADP+ oxidoreductase

Source identifiers: BiGG 3OAR80_2, BiGG HOCR3m
MetaNetX MNXR158908
